hsa-miR-193a-3p
Homo sapiens, DIANA-TarBase

Experimentally supported targets (97):
ABHD17C, ABI2, AKAP13, ALG2, AP2M1, ATIC, ATXN1L, AURKA, BAG2, BRWD3, CALM1, CCDC28A, CCND1, CDCA4, CDCA7L, CDK5RAP1, CDS2, CEMIP, CLIP1, COL3A1, CTDSPL2, DDB1, DRAM1, DUSP16, DYNLL2,
EIF5, FAM193A, FNDC3A, FNIP2, FST, GAS1, GCN1, GFPT1, GNPTAB, GORAB, GPR75-ASB3, GREM1, HECTD1, HIF1A, HSPA8, INPPL1, IRF2BP2, IWS1, JAG1, KCTD5, KHDRBS1, KIF3A, LAMTOR1, LIPA, LYRM2,
MARF1, MCL1, NRIP1, NUP58, PCBP1, PDCD4, PHF3, PI4KA, PLAUR, PPIF, PPP2R5C, PRNP, PRRC2A, PTBP2, PTGS2, RACK1, RBBP8, RGMB, RICTOR, RNF24, RPS6, SASH1, SCN3A, SDC1, SEC23B,
SEC24B, SFT2D2, SLC35D2, SMC5, SNX17, SNX9, SRCAP, TBC1D25, TGFBR3, TMEM43, TMF1, TMTC1, TNFRSF1B, TOMM7, TP53BP2, TPP1, TRIP12, UBE3A, WDR82, ZDBF2, ZEB2, ZNF292
